Curated chemical-gene interactions, Comparative Toxicogenomics Database
Organism: Eisenia fetida

Effects on cell and tissue processes:
- [sodium arsenate affects ATP metabolic process] which affects the abundance of the compound, in Body Regions (PMID 34399332)

Compound: Adenosine Triphosphate (MeSH D000255)
